Automatic matches of the figure's words to Caenorhabditis elegans gene names (unchecked): rrf-3, dcr-1, rde-4, drh-1, rde-1, ergo-1, rrf-1, nrde-3

Caption: ADARs and the 26G pathway prevent antiviral RNAi-mediated silencing of self dsRNAs. During viral infection, viral replication generates dsRNAs that are processed into 23H siRNAs by a complex of DCR-1, RDE-1, RDE-4, and DRH-1. RDE-1 binds 23H siRNAs and stimulates 22G siRNA production by RRF-1. 22G siRNAs bind NRDE-3 and SAGO Argonautes to effect silencing. ADARs bind and edit EERs to prevent recognition as viral dsRNA and processing to 23H siRNAs by the antiviral DCR-1 complex. In the 26G pathway, the ERI complex (containing RRF-3, DCR-1, and RDE-4) generates 26G siRNAs, which bind ERGO-1, promote 22G siRNA synthesis, and silence targets through NRDE-3 and SAGO proteins. Thus, absent viral infection, antiviral RNAi is kept inactive by ADARs binding and editing self dsRNAs and by 26G pathway sequestration of common RNAi factors (green). For simplicity, we show only factors relevant to this study (see Supplemental Fig. S1); complexes containing additional components are noted with asterisks.
Paper: C. elegans ADARs antagonize silencing of cellular dsRNAs by the antiviral RNAi pathway. Daniel P. Reich, et al. Genes Dev. 2018 Feb 1;32(3-4):271-282. PMC5859968, F6
Pathway figure: ADARs and the 26G pathway prevent antiviral RNAi-mediated silencing of self dsRNAs
